CPD-16400 (cpd36056) in ModelSEED biochemistry

formula C21H36O21PR, charge -2; SMILES *O[C@@H]1O[C@H](CO[C@@H]2O[C@H](COC[C@H](O)COP(=O)([O-])[O-])[C@@H](O)[C@H](O)[C@H]2O[C@@H]2O[C@H](CO)[C@@H](O)[C@H](O)[C@H]2O)[C@@H](O)[C@H](O)[C@H]1O

Synonyms: an E. coli MDO-D-glucose with phosphoglycerol substituent; an MDO-6-(glycerophospho)-D-glucose; an OPG-6-(sn-1-phosphoglycero)-beta-D-glucan; an osmoregulated periplasmic glucan with phosphoglycerol substituent

MetaCyc CPD-16400

Formed in:
- L-1-PHOSPHATIDYL-GLYCEROL + MDO-D-Glucoses <=> H+ + 1,2-Diacyl-sn-glycerol + CPD-16400 (rxn48318, EC 2.7.8.20)
- MDO-D-Glucoses + CPD-16400 <=> MDO-D-Glucoses + CPD-16400 (rxn60787)